EC 2.3.1.178: diaminobutyrate acetyltransferase (BRENDA)
Reaction: acetyl-CoA + L-2,4-diaminobutanoate = CoA + N4-acetyl-L-2,4-diaminobutanoate
Class: Transferases > Acyltransferases > Transferring groups other than aminoacyl groups
Synonyms: 2,4-diaminobutanoate acetyltransferase, DAB acetyltransferase, DABA acetyltransferase, DABAAT, DABAcT, diaminobutyrate acetyltransferase, diaminobutyric acid acetyltransferase, EctA, L-2,4-diaminobutanoate acetyltransferase, L-2,4-diaminobutyrate acetyltransferase, L-diaminobutyric acid acetyl transferase
KEGG pathways: Glycine, serine and threonine metabolism; Microbial metabolism in diverse environments
MetaCyc pathways: ectoine biosynthesis

Peters, P.; Galinski, E.A.; Trüper, H.G. The biosynthesis of ectoine (1990), FEMS Microbiol. Lett., 71, 157-162.
Organisms: Halorhodospira halochloris
Substrates and products: acetyl-CoA + L-2,4-diaminobutanoate -> CoA + N4-acetyl-L-2,4-diaminobutanoate
Specific activity: 0.114 µmol/min/mg
pH optimum: 8.2
Temperature optimum: 35-40 °C
Names used: L-diaminobutyric acid acetyl transferase

Ono, H.; Sawada, K.; Khunajakr, N.; Tao, T.; Yamamoto, M.; Hiramoto, M.; Shinmyo, A.; Takano, M.; Murooka, Y. Characterization of biosynthetic enzymes for ectoine as a compatible solute in a moderately halophilic eubacterium, Halomonas elongata (1999), J. Bacteriol., 181, 91-99.
Organisms: Halomonas elongata, Halomonas elongata OUT30018, Halomonas elongata OUT300318
Protein: OUT30018 [Halomonas elongata, Halomonas elongata OUT30018]
Substrates and products: acetyl-CoA + L-2,4-diaminobutanoate -> CoA + N4-acetyl-L-2,4-diaminobutanoate [Halomonas elongata, Halomonas elongata OUT300318, Halomonas elongata OUT30018]
Specific activity: 50 µmol/min/mg [Halomonas elongata]
Molecular weight: 45000 Da (gel filtration) [Halomonas elongata]
pH optimum: 8.2 [Halomonas elongata]
Temperature optimum: 20 °C [Halomonas elongata]
Thermal stability: 30 °C (residual activity after a 3 h incubation at 30°C is 62% in presence of 2 M NaCl) [Halomonas elongata]; 37 °C (residual activity after a 3 h incubation at 37°C is 35% in presence of 2 M NaCl) [Halomonas elongata]
Stability: enzyme is stabilized in presence of NaCl. Residual activity after a 3 h incubation at 0°C is 100% in presence of 2 M NaCl [Halomonas elongata]

Kuhlmann, A.U.; Bremer, E. Osmotically regulated synthesis of the compatible solute ectoine in Bacillus pasteurii and related Bacillus spp. (2002), Appl. Environ. Microbiol., 68, 772-783.
Organisms: Sporosarcina pasteurii
Natural substrates and products: acetyl-CoA + L-2,4-diaminobutanoate -> CoA + N4-acetyl-L-2,4-diaminobutanoate (together EctA, EctB and EctC constitute the ectoine biosynthetic pathway. ectABC genes are genetically organized as an operon whose expression is strongly enhanced when the osmolarity of the growth medium is raised)
Names used: EctA

Reshetnikov, A.S.; Khmelenina, V.N.; Trotsenko, Y.A. Characterization of the ectoine biosynthesis genes of haloalkalotolerant obligate methanotroph "Methylomicrobium alcaliphilum 20Z" (2006), Arch. Microbiol., 184, 286-297.
Organisms: Methylotuvimicrobium alcaliphilum, Methylotuvimicrobium alcaliphilum 20Z
Natural substrates and products: acetyl-CoA + L-2,4-diaminobutanoate -> CoA + N4-acetyl-L-2,4-diaminobutanoate (enzyme is involved in ectoine biosynthesis pathway) [Methylotuvimicrobium alcaliphilum, Methylotuvimicrobium alcaliphilum 20Z]
Cloning: expression in Escherichia coli [Methylotuvimicrobium alcaliphilum]
Names used: 2,4-diaminobutanoate acetyltransferase [Methylotuvimicrobium alcaliphilum]; DAB acetyltransferase [Methylotuvimicrobium alcaliphilum]; DABA acetyltransferase [Methylotuvimicrobium alcaliphilum]; DABAcT [Methylotuvimicrobium alcaliphilum]; diaminobutyric acid acetyltransferase [Methylotuvimicrobium alcaliphilum]; EctA [Methylotuvimicrobium alcaliphilum]; L-2,4-diaminobutanoate acetyltransferase [Methylotuvimicrobium alcaliphilum]; L-2,4-diaminobutyrate acetyltransferase [Methylotuvimicrobium alcaliphilum]

Reshetnikov, A.S.; Mustakhimov, II; Khmelenina, V.N.; Trotsenko, Y.A. Cloning, purification, and characterization of diaminobutyrate acetyltransferase from the halotolerant methanotroph Methylomicrobium alcaliphilum 20Z (2005), Biochemistry (Moscow), 70, 878-883.
Organisms: Methylotuvimicrobium alcaliphilum, Methylotuvimicrobium alcaliphilum 20Z
Protein: 20Z [Methylotuvimicrobium alcaliphilum, Methylotuvimicrobium alcaliphilum 20Z]
Substrates and products: acetyl-CoA + L-2,4-diaminobutanoate -> CoA + N4-acetyl-L-2,4-diaminobutanoate [Methylotuvimicrobium alcaliphilum, Methylotuvimicrobium alcaliphilum 20Z]; propionyl-CoA + L-2,4-diaminobutanoate -> CoA + N4-propionyl-L-2,4-diaminobutanoate (20% of the activity with acetyl-CoA) [Methylotuvimicrobium alcaliphilum, Methylotuvimicrobium alcaliphilum 20Z]
Metals and ions: KCl (0.25 M, activity increases threefold) [Methylotuvimicrobium alcaliphilum]; NaCl (0.1-0.15 M, activity increases threefold) [Methylotuvimicrobium alcaliphilum]
Inhibitors (-): ATP (10 mM, 26% inhibition, 1 mM, 18% inhibition) [Methylotuvimicrobium alcaliphilum]; Cd2+ (1 mM, complete inhibition) [Methylotuvimicrobium alcaliphilum]; Zn2+ (1 mM, complete inhibition) [Methylotuvimicrobium alcaliphilum]
KM: 0.0366 mM for acetyl-CoA [Methylotuvimicrobium alcaliphilum]; 0.46 mM for L-2,4-diaminobutanoate [Methylotuvimicrobium alcaliphilum]
Subunits: dimer (2 * 20000, SDS-PAGE) [Methylotuvimicrobium alcaliphilum]
Molecular weight: 20000 Da (2 * 20000, SDS-PAGE) [Methylotuvimicrobium alcaliphilum]; 40000 Da (gel filtration) [Methylotuvimicrobium alcaliphilum]
pH optimum: 9.5 [Methylotuvimicrobium alcaliphilum]
pH range: 8-10.5 (pH 8: about 50% of maximal activity, pH 10.5: about 70% of maximal activity) [Methylotuvimicrobium alcaliphilum]
Temperature optimum: 20 °C [Methylotuvimicrobium alcaliphilum]
Temperature range: 15-25 °C (15°C: about 35% of maximal activity, 25°C: about 65% of maximal activity) [Methylotuvimicrobium alcaliphilum]
Storage: 4°C or -70°C, protein concentration 0.5 mg/ml, stable for at least 1 month in 50 mM Tris-HCl, pH 8.5, containing 0.2 M KCl [Methylotuvimicrobium alcaliphilum]
Cloning: expression in Escherichia coli with an additional six His residues at the C-terminus [Methylotuvimicrobium alcaliphilum]

Louis, P.; Galinski, E.A. Characterization of genes for the biosynthesis of the compatible solute ectoine from Marinococcus halophilus and osmoregulated expression in Escherichia coli (1997), Microbiology, 143, 1141-1149.
Organisms: Marinococcus halophilus
Cloning: expression in Escherichia coli, also osmoregulated in Escherichia coli

Mustakhimov, I.I.; Rozova, O.N.; Reshetnikov, A.S.; Khmelenina, V.N.; Murrell, J.C.; Trotsenko, Y.A. Characterization of the recombinant diaminobutyric acid acetyltransferase from Methylophaga thalassica and Methylophaga alcalica (2008), FEMS Microbiol. Lett., 283, 91-96.
Organisms: Methylophaga alcalica, Methylophaga thalassica
Protein: ectA (A9YZY0) [Methylophaga alcalica]; ectA (A9YZX5) [Methylophaga thalassica]
Natural substrates and products: acetyl-CoA + L-2,4-diaminobutanoate -> CoA + N4-acetyl-L-2,4-diaminobutanoate [Methylophaga thalassica, Methylophaga alcalica]
Substrates and products: acetyl-CoA + L-2,4-diaminobutanoate -> CoA + (2S)-4-acetamido-2-aminobutanoate [Methylophaga thalassica, Methylophaga alcalica]
Inhibitors (-): Ca2+ [Methylophaga alcalica, Methylophaga thalassica]; Cd2+ [Methylophaga alcalica, Methylophaga thalassica]; Cu2+ [Methylophaga alcalica, Methylophaga thalassica]; Mg2+ [Methylophaga alcalica, Methylophaga thalassica]; Ni2+ [Methylophaga alcalica, Methylophaga thalassica]; Zn2+ [Methylophaga alcalica, Methylophaga thalassica]
KM: 0.37 mM for L-2,4-diaminobutanoate [Methylophaga thalassica]; 0.375 mM for L-2,4-diaminobutanoate [Methylophaga alcalica]
Subunits: homodimer [Methylophaga thalassica, Methylophaga alcalica]
Molecular weight: 19700 Da (calculated molecular mass) [Methylophaga thalassica]; 20000 Da (calculated molecular mass) [Methylophaga alcalica]; 20000 Da (determined by gel filtration and SDS-PAGE) [Methylophaga thalassica, Methylophaga alcalica]
pH optimum: 8.5-9 [Methylophaga thalassica]; 9.5 [Methylophaga alcalica]
pH range: 7-9.5 [Methylophaga thalassica]; 7-10.5 [Methylophaga alcalica]
Temperature optimum: 30 °C (activity assay) [Methylophaga thalassica, Methylophaga alcalica]
Storage: 4°C, 50 mM Tris-HCl, pH 8.5, 1 month [Methylophaga thalassica, Methylophaga alcalica]
Cloning: into the pET22b+ vector for expression in Escherichia coli BL21DE3 cells [Methylophaga thalassica, Methylophaga alcalica]
Purification: using a Ni2+-nitrilotriacetic acid-agarose and a Blue Sepharose 6FF column [Methylophaga thalassica, Methylophaga alcalica]
Names used: DABAAT [Methylophaga alcalica]; diaminobutyrate acetyltransferase [Methylophaga thalassica, Methylophaga alcalica]; diaminobutyric acid acetyltransferase [Methylophaga thalassica, Methylophaga alcalica]; EctA [Methylophaga thalassica, Methylophaga alcalica]

Khmelenina, V.; Mustakhimov, I.; Reshetnikov, A.; Kalyuzhnaya, M.; Trotsenko, Y. Genetic and biochemical aspects of ectoine biosynthesis in moderately halophilic and halotolerant methylotrophic bacteria (2010), Am. J. Agric. Biol. Sci., 5, 446-458.
Organisms: Brevibacterium epidermidis, Chromohalobacter salexigens, Halobacillus halophilus, Marinococcus halophilus, Sporosarcina pasteurii, Halomonas elongata, Halomonas elongata KS3, Methylophaga alcalica, Methylophaga thalassica, Methylotuvimicrobium alcaliphilum
Protein: gene ectA encoded in the ectABC operon [Brevibacterium epidermidis, Chromohalobacter salexigens, Halobacillus halophilus, Marinococcus halophilus, Sporosarcina pasteurii]; gene ectA [Methylophaga alcalica, Methylophaga thalassica, Methylotuvimicrobium alcaliphilum]
Natural substrates and products: acetyl-CoA + L-2,4-diaminobutanoate -> CoA + N4-acetyl-L-2,4-diaminobutanoate [Sporosarcina pasteurii, Methylophaga thalassica, Halomonas elongata, Methylotuvimicrobium alcaliphilum, Marinococcus halophilus, Halobacillus halophilus, Chromohalobacter salexigens, Brevibacterium epidermidis, Methylophaga alcalica, Halomonas elongata KS3]
Metals and ions: no requirement for divalent ions [Methylophaga thalassica, Methylotuvimicrobium alcaliphilum, Methylophaga alcalica]; NaCl (the enzyme is activated by 0.2 M NaCl) [Methylotuvimicrobium alcaliphilum]
Activators (+): carbonates [Methylotuvimicrobium alcaliphilum, Methylophaga alcalica]
Inhibitors (-): carbonates [Methylophaga thalassica]; Cu2+ (completely inhibits activity of the DABA acetyltransferase at 1 mM) [Methylophaga alcalica]; Cu2+ (47% inhibition at 1 mM) [Methylophaga thalassica]; no inhibition by 1 mM Cu2+ [Methylotuvimicrobium alcaliphilum]; NaCl [Methylophaga alcalica, Methylophaga thalassica]
Function: metabolism (the enzyme is involved in the pathway of ectoine biosynthesis from aspartic acid, overview) [Sporosarcina pasteurii, Methylophaga thalassica, Halomonas elongata, Marinococcus halophilus, Halobacillus halophilus, Chromohalobacter salexigens, Brevibacterium epidermidis, Methylophaga alcalica]; metabolism (the enzyme is involved in the pathway of ectoine biosynthesis from aspartic acid, overview. EctR1 negatively controls transcription of the ect genes, EctR1 function, detailed overview. But Methylomicrobium alcaliphilum may possessseveral regulatory systems) [Methylotuvimicrobium alcaliphilum]; osmoregulated expression of ectABC, and regulatory function of EctR1 in ectoine biosynthesis [Methylotuvimicrobium alcaliphilum]; regulation of expression of ectABC operon, osmotic up-shock of Halobacillus halophilus cells leads to the enhanced levels of mRNAs of ectABC, overview. Ectoine/proline ratio that is low in cells growing exponentially at different salinities, of 2 and 3 M NaCl, enhances more than 1000fold in the stationary growth phase [Halobacillus halophilus]; regulation of expression of ectABC operon, overview [Marinococcus halophilus, Brevibacterium epidermidis]; regulation of expression of ectABC operon, overview. In Gram-positive bacteria, ectoine biosynthesis also is triggered by an osmotic stress [Sporosarcina pasteurii, Chromohalobacter salexigens]
Expression: up-regulated (intracellular levels of ectoine increase in response to high growth temperature) [Chromohalobacter salexigens]; up-regulated (osmotic up-shock of Halobacillus halophilus cells leads to the enhanced levels of mRNAs of ectABC) [Halobacillus halophilus]
Subunits: homodimer (2 * 20000, recombinant His-tagged enzyme, SDS-PAGE) [Methylophaga thalassica, Methylotuvimicrobium alcaliphilum, Methylophaga alcalica]
Molecular weight: 20000 Da (2 * 20000, recombinant His-tagged enzyme, SDS-PAGE) [Methylophaga thalassica, Methylotuvimicrobium alcaliphilum, Methylophaga alcalica]
pH optimum: 8.2 [Halomonas elongata]; 9 [Methylophaga thalassica]; 9.5 [Methylotuvimicrobium alcaliphilum, Methylophaga alcalica]
Stability: low stability of the purified enzyme [Halomonas elongata]
Cloning: gene ectA, ectABC operon, in Marinococcus halophilus, the transcription of ectABC genes is initiated from three individual sigma70/sigmaA-promoters locate upstream of each gene [Marinococcus halophilus]; gene ectA, encoded in ectABC, transcription of the ectABC-ask operon is initiated from two sigma70-dependent promoters ectAp1 and ectAp2. Gene ectR1 encodes the MarR-like transcriptional regulator EctR that is involved in the regulation of ectABC, overview [Methylotuvimicrobium alcaliphilum]; our putative promoters (?ectA1-4) are located upstream of the ectA gene and one internal promoter PectB is upstream of the ectB gene [Chromohalobacter salexigens]
Purification: about 400fold [Halomonas elongata]; recombinant His-tagged enzyme [Methylotuvimicrobium alcaliphilum]
Names used: DABA acetyltransferase [Sporosarcina pasteurii, Methylophaga thalassica, Halomonas elongata, Methylotuvimicrobium alcaliphilum, Marinococcus halophilus, Halobacillus halophilus, Chromohalobacter salexigens, Brevibacterium epidermidis, Methylophaga alcalica]; EctA [Sporosarcina pasteurii, Methylophaga thalassica, Halomonas elongata, Methylotuvimicrobium alcaliphilum, Marinococcus halophilus, Halobacillus halophilus, Chromohalobacter salexigens, Brevibacterium epidermidis, Methylophaga alcalica]

Reshetnikov, A.S.; Khmelenina, V.N.; Mustakhimov, I.I.; Trotsenko, Y.A. Genes and enzymes of ectoine biosynthesis in halotolerant methanotrophs (2011), Methods Enzymol., 495, 15-30.
Organisms: Halomonas elongata, Methylophaga alcalica, Methylophaga thalassica, Methylotuvimicrobium alcaliphilum, Methylotuvimicrobium alcaliphilum 20Z
Protein: gene ectA [Methylophaga alcalica, Methylophaga thalassica, Methylotuvimicrobium alcaliphilum, Methylotuvimicrobium alcaliphilum 20Z]
Natural substrates and products: acetyl-CoA + L-2,4-diaminobutanoate -> CoA + N4-acetyl-L-2,4-diaminobutanoate [Methylophaga thalassica, Halomonas elongata, Methylotuvimicrobium alcaliphilum, Methylophaga alcalica, Methylotuvimicrobium alcaliphilum 20Z]
Substrates and products: usage of 5,5-dithio-bis-(2-nitrobenzoic acid) for detection of activity [Methylophaga thalassica, Halomonas elongata, Methylotuvimicrobium alcaliphilum, Methylophaga alcalica, Methylotuvimicrobium alcaliphilum 20Z]
Metals and ions: KCl (activates, best at 0.25 M) [Methylotuvimicrobium alcaliphilum]; no activation by NaCl and KCl [Methylophaga thalassica, Methylophaga alcalica]; NaCl (activates, best at 0.1-0.2 M) [Methylotuvimicrobium alcaliphilum]
Inhibitors (-): Cd2+ [Methylophaga alcalica, Methylophaga thalassica, Methylotuvimicrobium alcaliphilum]; Cu2+ [Methylophaga alcalica, Methylophaga thalassica]; Zn2+ [Methylophaga alcalica, Methylophaga thalassica, Methylotuvimicrobium alcaliphilum]
KM: 0.03 mM for acetyl-CoA (pH 9.5, 25°C) [Methylophaga alcalica]; 0.037 mM for acetyl-CoA (pH 9.5, 25°C) [Methylotuvimicrobium alcaliphilum]; 0.076 mM for acetyl-CoA (pH 9.5, 25°C) [Methylophaga thalassica]; 0.365 mM for L-2,4-diaminobutanoate (pH 9.5, 25°C) [Methylophaga thalassica]; 0.375 mM for L-2,4-diaminobutanoate (pH 9.5, 25°C) [Methylophaga alcalica]; 0.465 mM for L-2,4-diaminobutanoate (pH 9.5, 25°C) [Methylotuvimicrobium alcaliphilum]
Function: metabolism (the enzyme is involved in the pathway of ectoine biosynthesis) [Methylophaga thalassica, Halomonas elongata, Methylotuvimicrobium alcaliphilum, Methylophaga alcalica]
Subunits: homodimer (2 * 20000, recombinant His-tagged enzyme, SDS-PAGE) [Methylophaga thalassica, Methylotuvimicrobium alcaliphilum, Methylophaga alcalica]
Molecular weight: 20000 Da (2 * 20000, recombinant His-tagged enzyme, SDS-PAGE) [Methylophaga thalassica, Methylotuvimicrobium alcaliphilum, Methylophaga alcalica]; 40000 Da (recombinant His-tagged enzyme, gel filtration) [Methylophaga thalassica, Methylotuvimicrobium alcaliphilum, Methylophaga alcalica]
pH optimum: 8.2 [Halomonas elongata]; 8.5 [Methylophaga thalassica]; 9.5 [Methylotuvimicrobium alcaliphilum, Methylophaga alcalica]
Temperature optimum: 20 °C [Methylotuvimicrobium alcaliphilum]; 25 °C (assay at) [Halomonas elongata]; 30-35 °C [Methylophaga thalassica, Methylophaga alcalica]
Storage: 4-70°C, purified recombinant His-tagged enzyme, in 50 mM Tris-HCl, pH 8.5, stable at least for 1 month at protein concentration 0.5 mg/ml [Methylophaga thalassica, Methylotuvimicrobium alcaliphilum, Methylophaga alcalica]
Cloning: expression of the His-tagged enzyme in Escherichia coli strain BL21 (DE3) [Methylotuvimicrobium alcaliphilum]
Purification: recombinant His-tagged enzyme from Escherichia coli strain BL21 (DE3) by nickel affinity chromatography [Methylotuvimicrobium alcaliphilum]
Names used: DABA acetyltransferase [Methylophaga thalassica, Halomonas elongata, Methylotuvimicrobium alcaliphilum, Methylophaga alcalica]; EctA [Methylophaga thalassica, Halomonas elongata, Methylotuvimicrobium alcaliphilum, Methylophaga alcalica]

Anburajan, L.; Meena, B.; Vinithkumar, N.; Kirubagaran, R.; Dharani, G. Functional characterization of a major compatible solute in Deep Sea halophilic eubacteria of active volcanic Barren Island, Andaman and Nicobar Islands, India (2019), Infect. Genet. Evol., 73, 261-265 .
Organisms: Alkalihalobacillus clausii, Alkalihalobacillus clausii NIOT-DSB04
Function: evolution (phylogenetic analysis of nucleotides and amino acids reveals that the ectA, B and C sequences of Bacillus clausii NIOT-DSB04 were conserved in many eubacteria) [Alkalihalobacillus clausii]; metabolism (the enzyme is involved in ectoine biosynthesis. Ectoine is a compatible solute, serves as a protective compound in many halophilic eubacterial cells under stress) [Alkalihalobacillus clausii]
pH optimum: 8.5 (assay at) [Alkalihalobacillus clausii]
Temperature optimum: 20 °C (assay at) [Alkalihalobacillus clausii]
Cloning: cloned into the expression vector pQE30 with a 6×histidine tag and expressed in Escherichia coli JM109 M15 cells [Alkalihalobacillus clausii]
Names used: EctC [Alkalihalobacillus clausii]

Richter, A.A.; Kobus, S.; Czech, L.; Hoeppner, A.; Zarzycki, J.; Erb, T.J.; Lauterbach, L.; Dickschat, J.S.; Bremer, E.; Smits, S.H.J. The architecture of the diaminobutyrate acetyltransferase active site provides mechanistic insight into the biosynthesis of the chemical chaperone ectoine (2020), J. Biol. Chem., 295, 2822-2838 .
Organisms: Paenibacillus lautus
Protein: A0A385TZ63
Natural substrates and products: acetyl-CoA + L-2,4-diaminobutanoate -> CoA + (2S)-4-acetamido-2-aminobutanoate (the enzyme catalyzes a step in ectoine biosynthesis)
Substrates and products: acetyl-CoA + L-2,4-diaminobutanoate -> CoA + (2S)-4-acetamido-2-aminobutanoate
Inhibitors (-): NaCl (100 mM, 25% loss of activity. 1.5 M, 88% loss of activity)
KM: 0.13 mM for L-2,4-diaminobutanoate (pH 7.4, 30°C); 2.79 mM for acetyl-CoA (pH 7.5, 30°C)
Function: evolution (crystal structures of the enzyme in complex with the cosubstrate reveals an evolutionarily conserved CoA-binding site); metabolism (the enzyme catalyzes a step in ectoine biosynthesis)
Subunits: homodimer (2 * 20120, enzyme withe a C-terminal (SA-WSHPQFEK-COOH) Strep-Tag II peptide, SDS-PAGE); homodimer (2 * 20550, enzyme with a N-terminal (NH2-WSHPQFEK-SG) Strep-Tag II peptide, SDS-PAGE)
Molecular weight: 39730 Da (gel filtration)
pH optimum: 8.5-9.5
Thermal stability: 40 °C (the enzyme is only active for very short times at temperatures higher than 40 °C)
Crystal structure: high-resolution crystal structures at 1.2-2.2 A resolution: 1. for its apo-form, 2. in complex with CoA, 3. in complex with L-2,4-diaminobutanoate, 4. in complex with both CoA and L-2,4-diaminobutanoate, and 5. in the presence of the product (2S)-4-acetamido-2-aminobutanoate
Cloning: heterologous production of EctA in Escherichia coli, with either a N-terminal (NH2-WSHPQFEK-SG) or a C-terminal (SA-WSHPQFEK-COOH) Strep-Tag II peptide for their purification by affinity chromatography
Names used: EctA